RHEA:39979: pavine N-methyltransferase

Enzyme classification: EC 2.1.1.300, pavine N-methyltransferase
Equation: (+-)-pavine + S-adenosyl-L-methionine = N-methylpavine + S-adenosyl-L-homocysteine + H(+)
Left side:
- (+-)-pavine [pavine(1+)]: CHEBI:76921; formula C20H24NO4, charge 1; SMILES COc1cc2c(cc1OC)C1Cc3cc(OC)c(OC)cc3C(C2)[NH2+]1
- S-adenosyl-L-methionine [S-adenosyl-L-methionine zwitterion]: CHEBI:59789; formula C15H23N6O5S, charge 1; SMILES C[S+](CC[C@H]([NH3+])C(=O)[O-])C[C@H]1O[C@@H](n2cnc3c(N)ncnc32)[C@H](O)[C@@H]1O
Right side:
- N-methylpavine [argemonine(1+)]: CHEBI:76922; formula C21H26NO4, charge 1; SMILES COc1cc2c(cc1OC)C1Cc3cc(OC)c(OC)cc3C(C2)[NH+]1C
- S-adenosyl-L-homocysteine [S-adenosyl-L-homocysteine zwitterion]: CHEBI:57856; formula C14H20N6O5S, charge 0; SMILES Nc1ncnc2c1ncn2[C@@H]1O[C@H](CSCC[C@H]([NH3+])C(=O)[O-])[C@@H](O)[C@H]1O
- H(+) [hydron]: CHEBI:15378; formula H, charge 1; SMILES [H+]
Reaction SMILES (left to right): COC1=CC2=C(C=C1OC)C1CC3=CC(OC)=C(OC)C=C3C(C2)[NH2+]1.C[S+](CC[C@H]([NH3+])C(=O)[O-])C[C@H]1O[C@@H](N2C=NC3=C2N=CN=C3N)[C@H](O)[C@@H]1O>>COC1=CC2=C(C=C1OC)C1CC3=CC(OC)=C(OC)C=C3C(C2)[NH+]1C.NC1=NC=NC2=C1N=CN2[C@@H]1O[C@H](CSCC[C@H]([NH3+])C(=O)[O-])[C@@H](O)[C@H]1O.[H+]
Status: approved, chemically balanced.
Cross-references: MetaCyc RXN-15244; KEGG R10680

Enzymes curated in Swiss-Prot (1 proteins, 1 organisms):
- Thalictrum flavum subsp. glaucum (Yellow meadow rue): PavNMT, Pavine N-methyltransferase (C3SBW0; physiological direction left-to-right; experimental; PMID:19624470, PMID:27573242)

Literature: PMID:18997344, PMID:27573242, PMID:19624470
